# mRNA guanylyltransferase
EC 2.7.7.50
Class: Transferases > Transferring phosphorus-containing groups > Nucleotidyltransferases
Systematic name: GTP:mRNA guanylyltransferase
Also called: RNGTT (gene name); CEG1 (gene name); mRNA capping enzyme; messenger RNA guanylyltransferase; Protein lambda2

Reaction:
* GTP + a 5'-diphospho-[mRNA] = diphosphate + a 5'-(5'-triphosphoguanosine)-[mRNA]

Reactions in KEGG:
* GTP + (5')ppPur-mRNA <=> Diphosphate + G(5')pppPur-mRNA (R03828)

Substrates:
* GTP; 5'-diphospho-[mRNA]

Products:
* diphosphate; 5'-(5'-triphosphoguanosine)-[mRNA]

Comment:
* The human enzyme is a multi domain protein that also has the activity of EC 3.6.1.74, mRNA 5'-phosphatase.

Orthologs:
* Rotavirus protein VP3 (VP3, K25310)
* Poxviridae mRNA-capping enzyme catalytic subunit (D1R, K25991)
* Baculoviridae DNA-dependent RNA polymerase subunit LEF-4 (LEF-4, K21243)
* mRNA guanylyltransferase (CEG1, K00987): budding yeast CEG1
* mRNA-capping enzyme (RNGTT, K13917): human RNGTT; Arabidopsis AT3G09100, AT5G01290, AT5G28210
* Asfivirus mRNA-capping enzyme (NP868R, K26429)

History:
* EC 2.7.7.50 created 1981, modified 2021

References:
* Ensinger MJ et al. Modification of the 5'-terminus of mRNA by soluble guanylyl and methyl transferases from vaccinia virus. Proc Natl Acad Sci U S A 72:2525-9 (1975) PMID:1058472
* Groner Y et al. Methylation and capping of RNA polymerase II primary transcripts by HeLa nuclear homogenates. Biochemistry 17:977-82 (1978) PMID:629955
* Itoh N et al. Messenger RNA guanylyltransferase from Saccharomyces cerevisiae. Large scale purification, subunit functions, and subcellular localization. J Biol Chem 262:1989-95 (1987) PMID:3029058
* Martin SA and Moss B. Modification of RNA by mRNA guanylyltransferase and mRNA (guanine-7-)methyltransferase from vaccinia virions. J Biol Chem 250:9330-5 (1975) PMID:1194287
* Martin SA et al. Purification of mRNA guanylyltransferase and mRNA (guanine-7-) methyltransferase from vaccinia virions. J Biol Chem 250:9322-9 (1975) PMID:1194286
